Possible Homo sapiens genes, matched automatically to the figure's text: PDCD1LG2, DDX41, PDCD1, CD274

Caption: Immunotherapy against PD-1/PD-Ls in gynecological cancers. Blocking the PD-1/PD-L1 immune checkpoint pathway by anti-PD-1 or anti-PD-L1 antibodies suppresses cancer cell survival and enhances the antitumor responses of T cells, leading to tumor regression and rejection. Actually, several clinical trials are ongoing testing anti-PD-1/PD-L1 blockade alone or in combination, in patients with endometrial, cervical, vulvar, and ovarian cancer, while there are no ongoing clinical trials using anti- PD-L2. In all gynecological cancers ORR is around 10–15%, argues for combinatorial treatments are taken in consideration.
Paper: The Controversial Role of PD-1 and Its Ligands in Gynecological Malignancies. Oliviero Marinelli, et al. Front Oncol. 2019;9:1073. PMC6803534, F2
Pathway figure: Immunotherapy against PD-1/PD-Ls in gynecological cancers
